Receptor: P2rx2
Organism: Mus musculus
Protein name: P2X purinoceptor 2

Ligands in cell-cell communication lists:
1. Adenosine triphosphate: listed by MEBOCOST; metabolite receptor; PMID 24335194